MNXR114732: reaction in the MetaNetX namespace

Reaction: 8 malonyl-CoA (MNXM1106093) + 7 NADPH (MNXM738702) + Acyl-carrier protein (MNXM740694) = 8 CO2 (MNXM13) + 3-Hydroxyhexadeca-4,6,8,10,12,14-hexaenoyl-[acp] (MNXM164239) + 7 NADP(+) (MNXM5) + 8 CoA (MNXM727276) + 6 H2O (WATER)
Not balanced or not checked.

The same reaction in each source database:
- KEGG R11435: 8 Malonyl-CoA + 7 NADPH + 7 H+ + Acyl-carrier protein <=> 3-Hydroxyhexadeca-4,6,8,10,12,14-hexaenoyl-[acp] + 8 CoA + 8 CO2 + 6 H2O + 7 NADP+
